Chorismate biosynthesis in Thermoplasma volcanium (strain ATCC 51530 / DSM 4299 / JCM 9571 / NBRC 15438 / GSS1)

Class: Metabolic intermediate biosynthesis

Member: 3-phosphoshikimate 1-carboxyvinyltransferase, gene aroA (TV1342), UniProt Q978S3, EC 2.5.1.19
  3-phosphoshikimate + phosphoenolpyruvate => 5-O-(1-carboxyvinyl)-3-phosphoshikimate + phosphate [RHEA:21256]
  Location: Cytoplasm
  Evidence for the pathway: by sequence model

Sub-pathway: chorismate from D-erythrose 4-phosphate and phosphoenolpyruvate
Step 2 of 7: 3-dehydroquinate synthase, gene aroB (TV1339), UniProt Q978S6, EC 4.2.3.4
  7-phospho-2-dehydro-3-deoxy-D-arabino-heptonate = 3-dehydroquinate + phosphate [RHEA:21968]
  Cofactors: NAD(+), Co(2+), Zn(2+)
  Location: Cytoplasm
  Evidence for the pathway: by sequence model
Step 3 of 7: 3-dehydroquinate dehydratase, gene aroD (TV0194), UniProt Q97CA8, EC 4.2.1.10
  3-dehydroquinate = 3-dehydroshikimate + H2O [RHEA:21096]
  Function: Involved in the third step of the chorismate pathway, which leads to the biosynthesis of aromatic amino acids. Catalyzes the cis-dehydration of 3-dehydroquinate (DHQ) and introduces the first double bond of the aromatic ring to yield 3-dehydroshikimate.
  Evidence for the pathway: by sequence model
Step 4 of 7: Shikimate dehydrogenase (NADP(+)), gene aroE (TV1340), UniProt Q978S5, EC 1.1.1.25
  shikimate + NADP(+) = 3-dehydroshikimate + NADPH + H(+) [RHEA:17737]
  Evidence for the pathway: by sequence model
Step 7 of 7: Chorismate synthase, gene aroC (TV0740), UniProt Q97AR9, EC 4.2.3.5
  5-O-(1-carboxyvinyl)-3-phosphoshikimate = chorismate + phosphate [RHEA:21020]
  Cofactors: FMNH2
  Function: Catalyzes the anti-1,4-elimination of the C-3 phosphate and the C-6 proR hydrogen from 5-enolpyruvylshikimate-3-phosphate (EPSP) to yield chorismate, which is the branch point compound that serves as the starting substrate for the three terminal pathways of aromatic amino acid biosynthesis. This reaction introduces a second double bond into the aromatic ring system.
  Evidence for the pathway: by sequence model
